TNFSF14 (tumor necrosis factor (ligand) superfamily, member 14)
Signalling relations curated in SPIKE. Organism: Homo sapiens.

- Downstream: TNFSF14 activates (+) LTBR by physical interaction [Zhai 1998, PMID 9739048]
- Interacts with: LTB (Y2H) [PMID 10318773, 17145710]; TNFRSF14 (IP) [PMID 9462508, 16189514]; TNFRSF6B (IP) [PMID 10318773, 16189514]